Organism: Saccharomyces cerevisiae S288C
EC: 2.7.1.86
General function: Involved in NAD+ kinase activity

Reactions
Adenosine triphosphate + NAD => NADP + hydron + ADP
NADH + Adenosine triphosphate <=> NADPH + hydron + ADP

Metabolites
NADPH

Gene Ontology
Function: catalytic activity; transferase activity; transferase activity, transferring phosphorus-containing groups; kinase activity; NAD+ kinase activity
Process: metabolic process

References
PMID 9169868, PMID 14562106

Protein: Uncharacterized kinase YEL041W (YEF1, YEL041W, UniProt P32622)